Macrophage Colony-Stimulating Factor
Mus musculus, Comparative Toxicogenomics Database, MeSH D016173

Interactions in context:
- alisol B inhibits the reaction [[RANK Ligand co-treated with Macrophage Colony-Stimulating Factor] results in increased expression of FOS protein] (PMID 20412788)
- [RANK Ligand co-treated with Macrophage Colony-Stimulating Factor] results in increased expression of FOS protein (PMID 20412788)
- alisol B inhibits the reaction [[RANK Ligand co-treated with Macrophage Colony-Stimulating Factor] results in increased phosphorylation of MAPK8 protein] (PMID 20412788)
- [RANK Ligand co-treated with Macrophage Colony-Stimulating Factor] results in increased phosphorylation of MAPK8 protein (PMID 20412788)
- alisol B inhibits the reaction [[RANK Ligand co-treated with Macrophage Colony-Stimulating Factor] results in increased expression of NFATC1 protein] (PMID 20412788)
- [RANK Ligand co-treated with Macrophage Colony-Stimulating Factor] results in increased expression of NFATC1 protein (PMID 20412788)

Effects on cell and tissue processes:
- alisol B inhibits the reaction [[RANK Ligand co-treated with Macrophage Colony-Stimulating Factor] results in increased positive regulation of osteoclast development], in Osteoblasts (PMID 20412788)
- [RANK Ligand co-treated with Macrophage Colony-Stimulating Factor] results in increased positive regulation of osteoclast development, in Osteoblasts (PMID 20412788)
